Reaction: acetyl-CoA [side 1] = acetyl-CoA [side 2]
Mass and charge balanced. Transport between compartments.
Compounds:
- acetyl-CoA (MNXM1104266; chebi:57288), C23H34N7O17P3S, charge -4, SMILES CC(=O)SCCNC(=O)CCNC(=O)[C@H](O)C(C)(C)COP(=O)([O-])OP(=O)([O-])OC[C@H]1O[C@@H](N2C=NC3=C2N=CN=C3N)[C@H](O)[C@@H]1OP(=O)([O-])[O-]

The same reaction in each source database:
- BiGG: Acetyl-CoA [w] = Acetyl-CoA [cytosol]
- BiGG: Acetyl-CoA [Golgi] = Acetyl-CoA [cytosol]
- BiGG: Acetyl-CoA [mitochondrion] = Acetyl-CoA [cytosol]
- BiGG: Acetyl-CoA [nucleus] = Acetyl-CoA [cytosol]
- BiGG: Acetyl-CoA [endoplasmic reticulum] = Acetyl-CoA [cytosol]
- BiGG: Acetyl-CoA [s] = Acetyl-CoA [chloroplast]
- BiGG: Acetyl-CoA [peroxisome] = Acetyl-CoA [cytosol]
- BiGG: Acetyl-CoA [model boundary] = Acetyl-CoA [chloroplast]
- Rhea: acetyl-CoA(in) = acetyl-CoA(out)
- ModelSEED: Acetyl-CoA [inside] = Acetyl-CoA [outside]
- VMH: Acetyl-CoA [cytosol] => Acetyl-CoA [Golgi]
- VMH: Acetyl-CoA [cytosol] => Acetyl-CoA [nucleus]
- VMH: Acetyl-CoA [cytosol] => Acetyl-CoA [endoplasmic reticulum]
- VMH: Acetyl-CoA [cytosol] => Acetyl-CoA [peroxisome]

Names: Transfer of acetyl-coa from the cytoplasm to the cell wall compartment; Acetyl-coa transport; Acetyl-CoATransporter(mito/cytosol); Acetyl CoA transport nuclear; Acetyl-CoA transport (eyespot); HMR 3106; Sinkaccoa; acetyl-CoA transport, nuclear; ACCOAtn; R_Intracellular_Acetyl_CoA_transport; accoa transport; acetyl-CoA transport; R_Intracellular_Acetyl_CoA_transport_between_cytosol_and_peroxisome; R_cxTrasport_C00024; accoa transport, peroxisome; R_ACCOAtg; accoa transport, chloroplast; R_ACCOAth; accoa transport, mitochondrial; R_ACCOAtm

Source identifiers: BiGG ACCOAT, BiGG ACCOAgt, BiGG ACCOAtm_1, BiGG ACCOAtn, BiGG ACCOAtr, BiGG ACCOAts, BiGG HMR_3106, BiGG SK_accoa_h, Rhea 75039, ModelSEED rxn13213, ModelSEED rxn31564, ModelSEED rxn34186, ModelSEED rxn34187, ModelSEED rxn34188, VMH ACCOAgt, VMH ACCOAtn, VMH ACCOAtr, VMH HMR_3106
MetaNetX MNXR190521
